ZDB-PUB-190716-14 cyfip1 and cyfip2 in RGC axons expansion
GO-CAM causal activity model. Organism: Danio rerio.
Gene products: cyfip1, cyfip2

Steps, upstream to downstream:
1. activity of cyfip2 [mutant phenotype: PMID 29518358]
   is causally upstream of or within, positive effect (+) retinal ganglion cell axon guidance [mutant phenotype: PMID 29518358]
2. activity of cyfip1 [mutant phenotype: PMID 29518358]
   is causally upstream of or within, positive effect (+) step 3 (axon extension) [mutant phenotype: PMID 29518358]
3. axon extension
   occurs in: retinal ganglion cell [PMID 29518358]